CD160: pathway-derived functional interactions
Reactome functional interaction network. Organism: Homo sapiens.

- CD160 is functionally linked, without direction, to [same complex, shared input] B2M, HLA-C.